Organism: Homo sapiens
Location: Secreted (Probable)
Specific function: May regulate some ion channels' activity and therebye regulate calcium fluxes during sperm capacitation
Domains: Crisp (PF08562), SCP (PF00188)

Associated metabolites:
Calcium

Gene Ontology:
Component: extracellular region

References:
PMID 14574404, PMID 15489334, PMID 18187866, PMID 2613236, PMID 8665901

Protein: Cysteine-rich secretory protein 2 (gene CRISP2, UniProt P16562, HMDBP07630, locus 6p12.3); also called CRISP-2, CT36, Cancer/testis antigen 36, Testis-specific protein TPX-1